Equation: 2-formamido-N(1)-(5-O-phospho-beta-D-ribosyl)acetamidine + ATP = 5-amino-1-(5-phospho-beta-D-ribosyl)imidazole + ADP + phosphate + H(+)
Participants:
- 2-formamido-N(1)-(5-O-phospho-beta-D-ribosyl)acetamidine [2-formamido-N1-(5-O-phosphonato-β-D-ribosyl)acetamidine]: CHEBI:147287; formula C8H15N3O8P, charge -1; SMILES [NH2+]=C(CNC=O)N[C@@H]1O[C@H](COP(=O)([O-])[O-])[C@@H](O)[C@H]1O
- ATP [ATP(4−)]: CHEBI:30616; formula C10H12N5O13P3, charge -4; SMILES Nc1ncnc2c1ncn2[C@@H]1O[C@H](COP(=O)([O-])OP(=O)([O-])OP(=O)([O-])[O-])[C@@H](O)[C@H]1O
- 5-amino-1-(5-phospho-beta-D-ribosyl)imidazole [5-amino-1-(5-phosphonato-β-D-ribosyl)imidazol-3-ium]: CHEBI:137981; formula C8H13N3O7P, charge -1; SMILES Nc1c[nH+]cn1[C@@H]1O[C@H](COP(=O)([O-])[O-])[C@@H](O)[C@H]1O
- ADP [ADP(3−)]: CHEBI:456216; formula C10H12N5O10P2, charge -3; SMILES Nc1ncnc2c1ncn2[C@@H]1O[C@H](COP(=O)([O-])OP(=O)([O-])[O-])[C@@H](O)[C@H]1O
- phosphate [hydrogenphosphate]: CHEBI:43474; formula HO4P, charge -2; SMILES O=P([O-])([O-])O
- H(+) [hydron]: CHEBI:15378; formula H, charge 1; SMILES [H+]
Reaction SMILES (left to right): [NH2+]=C(CNC=O)N[C@@H]1O[C@H](COP(=O)([O-])[O-])[C@@H](O)[C@H]1O.NC1=NC=NC2=C1N=CN2[C@@H]1O[C@H](COP(=O)([O-])OP(=O)([O-])OP(=O)([O-])[O-])[C@@H](O)[C@H]1O>>NC1=C[NH+]=CN1[C@@H]1O[C@H](COP(=O)([O-])[O-])[C@@H](O)[C@H]1O.NC1=NC=NC2=C1N=CN2[C@@H]1O[C@H](COP(=O)([O-])OP(=O)([O-])[O-])[C@@H](O)[C@H]1O.O=P([O-])([O-])O.[H+]
Status: approved, chemically balanced.

Enzymes curated in Swiss-Prot (489 proteins, 489 organisms):
- Drosophila melanogaster (Fruit fly): Gart (P00967; physiological direction left-to-right; experimental; PMID:3086869)
- Escherichia coli (strain K12): purM (P08178; experimental; PMID:3530323)
- Schizosaccharomyces pombe (strain 972 / ATCC 24843) (Fission yeast): ade1 (P20772; experimental; PMID:967158)
- Acetivibrio thermocellus (strain ATCC 27405 / DSM 1237 / JCM 9322 / NBRC 103400 / NCIMB 10682 / NRRL B-4536 / VPI 7372) (Clostridium thermocellum): purM (A3DEV1; by sequence model)
- Acinetobacter baumannii (strain AB0057): purM (B7I5C6; by sequence model)
- Acinetobacter baumannii (strain AB307-0294): purM (B7GY98; by sequence model)
- Acinetobacter baumannii (strain ACICU): purM (B2HWV2; by sequence model)
- Acinetobacter baumannii (strain ATCC 17978 / DSM 105126 / CIP 53.77 / LMG 1025 / NCDC KC755 / 5377): purM (A3M7X8; by sequence model)
- Acinetobacter baumannii (strain AYE): purM (B0VDJ1; by sequence model)
- Acinetobacter baumannii (strain SDF): purM (B0VT70; by sequence model)
- Acinetobacter baylyi (strain ATCC 33305 / BD413 / ADP1): purM (Q6F973; by sequence model)
- Actinobacillus pleuropneumoniae serotype 3 (strain JL03): purM (B0BQ30; by sequence model)
- Actinobacillus pleuropneumoniae serotype 5b (strain L20): purM (A3N1A1; by sequence model)
- Actinobacillus succinogenes (strain ATCC 55618 / DSM 22257 / CCUG 43843 / 130Z): purM (A6VMA4; by sequence model)
- Aeromonas hydrophila subsp. hydrophila (strain ATCC 7966 / DSM 30187 / BCRC 13018 / CCUG 14551 / JCM 1027 / KCTC 2358 / NCIMB 9240 / NCTC 8049): purM (A0KM24; by sequence model)
- Aeromonas salmonicida (strain A449): purM (A4SL28; by sequence model)
- Agathobacter rectalis (strain ATCC 33656 / DSM 3377 / JCM 17463 / KCTC 5835 / VPI 0990) (Eubacterium rectale): purM (C4ZH75; by sequence model)
- Agrobacterium fabrum (strain C58 / ATCC 33970) (Agrobacterium tumefaciens (strain C58)): purM (Q8UG98; by sequence model)
- Albidiferax ferrireducens (strain ATCC BAA-621 / DSM 15236 / T118) (Rhodoferax ferrireducens): purM (Q21VH4; by sequence model)
- Alcanivorax borkumensis (strain ATCC 700651 / DSM 11573 / NCIMB 13689 / SK2): purM (Q0VP77; by sequence model)
- Aliivibrio fischeri (strain ATCC 700601 / ES114) (Vibrio fischeri): purM (Q5E3H3; by sequence model)
- Aliivibrio fischeri (strain MJ11) (Vibrio fischeri): purM (B5FGY5; by sequence model)
- Aliivibrio salmonicida (strain LFI1238) (Vibrio salmonicida (strain LFI1238)): purM (B6EJU3; by sequence model)
- Alkalilimnicola ehrlichii (strain ATCC BAA-1101 / DSM 17681 / MLHE-1): purM (Q0ABB7; by sequence model)
- Alkaliphilus metalliredigens (strain QYMF): purM (A6TLS5; by sequence model)
- Alkaliphilus oremlandii (strain OhILAs) (Clostridium oremlandii (strain OhILAs)): purM (A8MLI7; by sequence model)
- Alteromonas mediterranea (strain DSM 17117 / CIP 110805 / LMG 28347 / Deep ecotype): purM (B4RZX7; by sequence model)
- Anaeromyxobacter dehalogenans (strain 2CP-C): purM (Q2IQE7; by sequence model)
- Anaeromyxobacter dehalogenans (strain ATCC BAA-258 / DSM 21875 / 2CP-1): purM (B8JDJ0; by sequence model)
- Anaeromyxobacter sp. (strain Fw109-5): purM (A7HDB7; by sequence model)
- Anaeromyxobacter sp. (strain K): purM (B4UGX9; by sequence model)
- Arabidopsis thaliana (Mouse-ear cress): PUR5 (Q05728)
- Archaeoglobus fulgidus (strain ATCC 49558 / DSM 4304 / JCM 9628 / NBRC 100126 / VC-16): purM (O28580; by sequence model)
- Aromatoleum aromaticum (strain DSM 19018 / LMG 30748 / EbN1) (Azoarcus sp. (strain EbN1)): purM (Q5NXR0; by sequence model)
- Azoarcus olearius: purM (A1KA97; by sequence model)
- Azotobacter vinelandii (strain DJ / ATCC BAA-1303): purM (C1DRW0; by sequence model)
- Bacillus anthracis: purM (Q81ZH0; by sequence model)
- Bacillus anthracis (strain A0248): purM (C3PBN2; by sequence model)
- Bacillus anthracis (strain CDC 684 / NRRL 3495): purM (C3L534; by sequence model)
- Bacillus cereus (strain 03BB102): purM (C1EV65; by sequence model)
- Bacillus cereus (strain AH187): purM (B7HS34; by sequence model)
- Bacillus cereus (strain AH820): purM (B7JM87; by sequence model)
- Bacillus cereus (strain ATCC 10987 / NRS 248): purM (Q73EN3; by sequence model)
- Bacillus cereus (strain ATCC 14579 / DSM 31 / CCUG 7414 / JCM 2152 / NBRC 15305 / NCIMB 9373 / NCTC 2599 / NRRL B-3711): purM (Q81IQ1; by sequence model)
- Bacillus cereus (strain B4264): purM (B7H4T8; by sequence model)
- Bacillus cereus (strain G9842): purM (B7IUV5; by sequence model)
- Bacillus cereus (strain Q1): purM (B9J1K7; by sequence model)
- Bacillus cereus (strain ZK / E33L): purM (Q63GT1; by sequence model)
- Bacillus cytotoxicus (strain DSM 22905 / CIP 110041 / 391-98 / NVH 391-98): purM (A7GKI0; by sequence model)
- Bacillus licheniformis (strain ATCC 14580 / DSM 13 / JCM 2505 / CCUG 7422 / NBRC 12200 / NCIMB 9375 / NCTC 10341 / NRRL NRS-1264 / Gibson 46): purM (Q65MS6; by sequence model)
- Bacillus mycoides (strain KBAB4) (Bacillus weihenstephanensis): purM (A9VRF3; by sequence model)
- Bacillus pumilus (strain SAFR-032): purM (A8FAM9; by sequence model)
- Bacillus subtilis (strain 168): purM (P12043)
- Bacillus thuringiensis (strain Al Hakam): purM (A0R8Z8; by sequence model)
- Bacillus thuringiensis subsp. konkukian (strain 97-27): purM (Q6HPA2; by sequence model)
- Bacillus velezensis (strain DSM 23117 / BGSC 10A6 / LMG 26770 / FZB42) (Bacillus amyloliquefaciens subsp. plantarum): purM (A7Z251; by sequence model)
- Bartonella henselae (strain ATCC 49882 / DSM 28221 / CCUG 30454 / Houston 1) (Rochalimaea henselae): purM (Q6G5R9; by sequence model)
- Bartonella quintana (strain Toulouse) (Rochalimaea quintana): purM (Q6FZK1; by sequence model)
- Bartonella tribocorum (strain DSM 28219 / CCUG 45778 / CIP 105476 / IBS 506): purM (A9IVF6; by sequence model)
- Beijerinckia indica subsp. indica (strain ATCC 9039 / DSM 1715 / NCIMB 8712): purM (B2IJR2; by sequence model)
- Bifidobacterium adolescentis (strain ATCC 15703 / DSM 20083 / NCTC 11814 / E194a): purM (A1A0R8; by sequence model)
- Bifidobacterium animalis subsp. lactis (strain AD011): purM (B8DTT6; by sequence model)
- Bifidobacterium longum (strain DJO10A): purM (B3DT56; by sequence model)
- Bifidobacterium longum (strain NCC 2705): purM (Q8G595; by sequence model)
- Bifidobacterium longum subsp. infantis (strain ATCC 15697 / DSM 20088 / JCM 1222 / NCTC 11817 / S12): purM (B7GU81; by sequence model)
- Bordetella avium (strain 197N): purM (Q2KX26; by sequence model)
- Bordetella bronchiseptica (strain ATCC BAA-588 / NCTC 13252 / RB50) (Alcaligenes bronchisepticus): purM (Q7WG60; by sequence model)
- Bordetella parapertussis (strain 12822 / ATCC BAA-587 / NCTC 13253): purM (Q7W4N4; by sequence model)
- Bordetella pertussis (strain Tohama I / ATCC BAA-589 / NCTC 13251): purM (Q7W0A7; by sequence model)
- Bordetella petrii (strain ATCC BAA-461 / DSM 12804 / CCUG 43448 / CIP 107267 / Se-1111R): purM (A9I602; by sequence model)
- Bos taurus (Bovine): GART (Q59A32; physiological direction left-to-right; by similarity)
- Brevibacillus brevis (strain 47 / JCM 6285 / NBRC 100599): purM (C0ZKC8; by sequence model)
- Brucella abortus (strain 2308): purM (Q2YN59; by sequence model)
- Brucella abortus (strain S19): purM (B2S4W8; by sequence model)
- Brucella abortus biovar 1 (strain 9-941): purM (Q57E30; by sequence model)
- Brucella anthropi (strain ATCC 49188 / DSM 6882 / CCUG 24695 / JCM 21032 / LMG 3331 / NBRC 15819 / NCTC 12168 / Alc 37) (Ochrobactrum anthropi): purM (A6X235; by sequence model)
- Brucella canis (strain ATCC 23365 / NCTC 10854 / RM-666): purM (A9MA84; by sequence model)
- Brucella melitensis biotype 1 (strain ATCC 23456 / CCUG 17765 / NCTC 10094 / 16M): purM (Q8YGB9; by sequence model)
- Brucella melitensis biotype 2 (strain ATCC 23457): purM (C0RI52; by sequence model)
- Brucella ovis (strain ATCC 25840 / 63/290 / NCTC 10512): purM (A5VPP4; by sequence model)
- Brucella suis (strain ATCC 23445 / NCTC 10510): purM (B0CL36; by sequence model)
- Brucella suis biovar 1 (strain 1330): purM (Q8G1K5; by sequence model)
- Burkholderia ambifaria (strain ATCC BAA-244 / DSM 16087 / CCUG 44356 / LMG 19182 / AMMD) (Burkholderia cepacia (strain AMMD)): purM (Q0BI09; by sequence model)
- Burkholderia ambifaria (strain MC40-6): purM (B1YTV3; by sequence model)
- Burkholderia cenocepacia (strain ATCC BAA-245 / DSM 16553 / LMG 16656 / NCTC 13227 / J2315 / CF5610) (Burkholderia cepacia (strain J2315)): purM (B4EDH7; by sequence model)
- Burkholderia cenocepacia (strain HI2424): purM (A0K4T7; by sequence model)
- Burkholderia lata (strain ATCC 17760 / DSM 23089 / LMG 22485 / NCIMB 9086 / R18194 / 383): purM (Q39JB9; by sequence model)
- Burkholderia mallei (strain ATCC 23344): purM (Q62HE4; by sequence model)
- Burkholderia mallei (strain NCTC 10229): purM (A2S554; by sequence model)
- Burkholderia mallei (strain NCTC 10247): purM (A3MN88; by sequence model)
- Burkholderia mallei (strain SAVP1): purM (A1V0V7; by sequence model)
- Burkholderia multivorans (strain ATCC 17616 / 249): purM (A9AGA9; by sequence model)
- Burkholderia orbicola (strain AU 1054): purM (Q1BYW4; by sequence model)
- Burkholderia orbicola (strain MC0-3): purM (B1JW28; by sequence model)
- Burkholderia pseudomallei (strain 1106a): purM (A3NYW6; by sequence model)
- Burkholderia pseudomallei (strain 1710b): purM (Q3JP21; by sequence model)
- Burkholderia pseudomallei (strain 668): purM (A3ND57; by sequence model)
- Burkholderia pseudomallei (strain K96243): purM (Q63R55; by sequence model)
- Burkholderia thailandensis (strain ATCC 700388 / DSM 13276 / CCUG 48851 / CIP 106301 / E264): purM (Q2SYY5; by sequence model)
- Burkholderia vietnamiensis (strain G4 / LMG 22486) (Burkholderia cepacia (strain R1808)): purM (A4JBT0; by sequence model)
- Caldanaerobacter subterraneus subsp. tengcongensis (strain DSM 15242 / JCM 11007 / NBRC 100824 / MB4) (Thermoanaerobacter tengcongensis): purM (Q8RC57; by sequence model)
- Caldicellulosiruptor bescii (strain ATCC BAA-1888 / DSM 6725 / KCTC 15123 / Z-1320) (Anaerocellum thermophilum): purM (B9MS91; by sequence model)
- Caldicellulosiruptor saccharolyticus (strain ATCC 43494 / DSM 8903 / Tp8T 6331): purM (A4XKZ4; by sequence model)
- Carboxydothermus hydrogenoformans (strain ATCC BAA-161 / DSM 6008 / Z-2901): purM (Q3AD62; by sequence model)
- Cereibacter sphaeroides (strain ATCC 17023 / DSM 158 / JCM 6121 / CCUG 31486 / LMG 2827 / NBRC 12203 / NCIMB 8253 / ATH 2.4.1.) (Rhodobacter sphaeroides): purM (Q3J517; by sequence model)
- Cereibacter sphaeroides (strain ATCC 17025 / ATH 2.4.3) (Rhodobacter sphaeroides): purM (A4WX36; by sequence model)
- Cereibacter sphaeroides (strain ATCC 17029 / ATH 2.4.9) (Rhodobacter sphaeroides): purM (A3PHH4; by sequence model)
- Cereibacter sphaeroides (strain KD131 / KCTC 12085) (Rhodobacter sphaeroides): purM (B9KMR6; by sequence model)
- Chelativorans sp. (strain BNC1): purM (Q11GW6; by sequence model)
- Chironomus tentans (Midge) (Camptochironomus tentans): GART (Q26255; physiological direction left-to-right; by similarity)
- Chromobacterium violaceum (strain ATCC 12472 / DSM 30191 / JCM 1249 / CCUG 213 / NBRC 12614 / NCIMB 9131 / NCTC 9757 / MK): purM (Q7NS12; by sequence model)
- Chromohalobacter israelensis (strain ATCC BAA-138 / DSM 3043 / CIP 106854 / NCIMB 13768 / 1H11) (Chromohalobacter salexigens): purM (Q1QVP5; by sequence model)
- Citrifermentans bemidjiense (strain ATCC BAA-1014 / DSM 16622 / JCM 12645 / Bem) (Geobacter bemidjiensis): purM (B5EFU7; by sequence model)
- Clostridium acetobutylicum (strain ATCC 824 / DSM 792 / JCM 1419 / IAM 19013 / LMG 5710 / NBRC 13948 / NRRL B-527 / VKM B-1787 / 2291 / W): purM (Q97J93; by sequence model)
- Clostridium botulinum (strain 657 / Type Ba4): purM (C3L2V1; by sequence model)
- Clostridium botulinum (strain ATCC 19397 / Type A): purM (A7FXD5; by sequence model)
- Clostridium botulinum (strain Kyoto / Type A2): purM (C1FV78; by sequence model)
- Clostridium botulinum (strain Langeland / NCTC 10281 / Type F): purM (A7GH98; by sequence model)
- Clostridium botulinum (strain Loch Maree / Type A3): purM (B1KZ57; by sequence model)
- Clostridium botulinum (strain Okra / Type B1): purM (B1IL59; by sequence model)
- Clostridium kluyveri (strain ATCC 8527 / DSM 555 / NBRC 12016 / NCIMB 10680 / K1): purM (A5N0Q2; by sequence model)
- Clostridium kluyveri (strain NBRC 12016): purM (B9E4K8; by sequence model)
- Clostridium novyi (strain NT): purM (A0Q1J2; by sequence model)
- Clostridium perfringens (strain 13 / Type A): purM (Q8XMK4; by sequence model)
- Clostridium perfringens (strain ATCC 13124 / DSM 756 / JCM 1290 / NCIMB 6125 / NCTC 8237 / Type A): purM (Q0TTB2; by sequence model)
- Clostridium tetani (strain Massachusetts / E88): purM (Q892X1; by sequence model)
- Colwellia psychrerythraea (strain 34H / ATCC BAA-681) (Vibrio psychroerythus): purM (Q47Z78; by sequence model)
- Coxiella burnetii (strain Dugway 5J108-111): purM (A9KBZ3; by sequence model)
- Coxiella burnetii (strain RSA 331 / Henzerling II): purM (A9NA98; by sequence model)
- Coxiella burnetii (strain RSA 493 / Nine Mile phase I): purM (Q83AZ0; by sequence model)
- Crocosphaera subtropica (strain ATCC 51142 / BH68) (Cyanothece sp. (strain ATCC 51142)): purM (B1WPZ0; by sequence model)
- Cronobacter sakazakii (strain ATCC BAA-894) (Enterobacter sakazakii): purM (A7ML12; by sequence model)
- Cryptococcus neoformans (strain H99 / ATCC 208821 / CBS 10515 / FGSC 9487) (Cryptococcus neoformans var. grubii serotype A): ADE57 (J9VYP5; by similarity)
- Cupriavidus metallidurans (strain ATCC 43123 / DSM 2839 / NBRC 102507 / CH34) (Ralstonia metallidurans): purM (Q1LJ92; by sequence model)
- Cupriavidus necator (strain ATCC 17699 / DSM 428 / KCTC 22496 / NCIMB 10442 / H16 / Stanier 337) (Ralstonia eutropha): purM (Q0K769; by sequence model)
- Cupriavidus pinatubonensis (strain JMP 134 / LMG 1197) (Cupriavidus necator (strain JMP 134)): purM (Q46XJ9; by sequence model)
- Cupriavidus taiwanensis (strain DSM 17343 / BCRC 17206 / CCUG 44338 / CIP 107171 / LMG 19424 / R1) (Ralstonia taiwanensis (strain LMG 19424)): purM (B3R6D1; by sequence model)
- Cyanothece sp. (strain PCC 7425 / ATCC 29141): purM (B8HPV7; by sequence model)
- Dechloromonas aromatica (strain RCB): purM (Q47B77; by sequence model)
- Desulfatibacillum aliphaticivorans: purM (B8FJY6; by sequence model)
- Desulfitobacterium hafniense (strain DSM 10664 / DCB-2): purM (B8FP03; by sequence model)
- Desulfitobacterium hafniense (strain Y51): purM (Q24QH4; by sequence model)
- Desulfotalea psychrophila (strain LSv54 / DSM 12343): purM (Q6AK63; by sequence model)
- Dictyostelium discoideum (Social amoeba): purD (Q54GJ2; by similarity)
- Dinoroseobacter shibae (strain DSM 16493 / NCIMB 14021 / DFL 12): purM (A8LNB8; by sequence model)
- Drosophila pseudoobscura pseudoobscura (Fruit fly): ade3 (P16340; by similarity)
- Ectopseudomonas mendocina (strain ymp) (Pseudomonas mendocina): purM (A4XWN5; by sequence model)
- Edwardsiella ictaluri (strain 93-146): purM (C5BHQ4; by sequence model)
- Enterobacter sp. (strain 638): purM (A4WD72; by sequence model)
- Enterococcus faecalis (strain ATCC 700802 / V583): purM (Q833Z1; by sequence model)
- Erwinia tasmaniensis (strain DSM 17950 / CFBP 7177 / CIP 109463 / NCPPB 4357 / Et1/99): purM (B2VE71; by sequence model)
- Erythrobacter litoralis (strain HTCC2594): purM (Q2N8X9; by sequence model)
- Escherichia coli (strain 55989 / EAEC): purM (B7LCN9; by sequence model)
- Escherichia coli (strain ATCC 8739 / DSM 1576 / NBRC 3972 / NCIMB 8545 / WDCM 00012 / Crooks): purM (B1IWG1; by sequence model)
- Escherichia coli (strain K12 / DH10B): purM (B1XAX4; by sequence model)
- Escherichia coli (strain K12 / MC4100 / BW2952): purM (C4ZX74; by sequence model)
- Escherichia coli (strain SE11): purM (B6I571; by sequence model)
- Escherichia coli (strain SMS-3-5 / SECEC): purM (B1LNF0; by sequence model)
- Escherichia coli (strain UTI89 / UPEC): purM (Q1R8N9; by sequence model)
- Escherichia coli O127:H6 (strain E2348/69 / EPEC): purM (B7UGN7; by sequence model)
- Escherichia coli O139:H28 (strain E24377A / ETEC): purM (A7ZPU2; by sequence model)
- Escherichia coli O157:H7: purM (Q8XAC5; by sequence model)
- Escherichia coli O157:H7 (strain EC4115 / EHEC): purM (B5Z036; by sequence model)
- Escherichia coli O17:K52:H18 (strain UMN026 / ExPEC): purM (B7N681; by sequence model)
- Escherichia coli O45:K1 (strain S88 / ExPEC): purM (B7MHY0; by sequence model)
- Escherichia coli O6:H1 (strain CFT073 / ATCC 700928 / UPEC): purM (Q8FF72; by sequence model)
- Escherichia coli O6:K15:H31 (strain 536 / UPEC): purM (Q0TEY9; by sequence model)
- Escherichia coli O7:K1 (strain IAI39 / ExPEC): purM (B7NQN8; by sequence model)
- Escherichia coli O8 (strain IAI1): purM (B7M7K3; by sequence model)
- Escherichia coli O81 (strain ED1a): purM (B7MYC7; by sequence model)
- Escherichia coli O9:H4 (strain HS): purM (A8A2Z1; by sequence model)
- Escherichia fergusonii (strain ATCC 35469 / DSM 13698 / CCUG 18766 / IAM 14443 / JCM 21226 / LMG 7866 / NBRC 102419 / NCTC 12128 / CDC 0568-73): purM (B7LKE3; by sequence model)
- Exiguobacterium artemiae (strain DSM 17290 / CCUG 55495 / CIP 109462 / JCM 13490 / 255-15) (Exiguobacterium sibiricum): purM (B1YJ07; by sequence model)
- Exiguobacterium sp. (strain ATCC BAA-1283 / AT1b): purM (C4L2A1; by sequence model)
- Finegoldia magna (strain ATCC 29328 / DSM 20472 / WAL 2508) (Peptostreptococcus magnus): purM (B0S0R2; by sequence model)
- Fusobacterium nucleatum subsp. nucleatum (strain ATCC 25586 / DSM 15643 / BCRC 10681 / CIP 101130 / JCM 8532 / KCTC 2640 / LMG 13131 / VPI 4355): purM (Q8REV3; by sequence model)
- Gallus gallus (Chicken): GART (P21872; physiological direction left-to-right; curator inference; PMID:2147474)
- Geobacillus kaustophilus (strain HTA426): purM (Q5L3D0; by sequence model)
- Geobacillus sp. (strain WCH70): purM (C5D4I2; by sequence model)
- Geobacillus thermodenitrificans (strain NG80-2): purM (A4IJX5; by sequence model)
- Geobacter metallireducens (strain ATCC 53774 / DSM 7210 / GS-15): purM (Q39UK1; by sequence model)
- Geobacter sp. (strain M21): purM (C6E6M9; by sequence model)
- Geobacter sulfurreducens (strain ATCC 51573 / DSM 12127 / PCA): purM (Q74CB6; by sequence model)
- Geotalea daltonii (strain DSM 22248 / JCM 15807 / FRC-32) (Geobacter daltonii): purM (B9M1P4; by sequence model)
- Geotalea uraniireducens (strain Rf4) (Geobacter uraniireducens): purM (A5G3H3; by sequence model)
- Gillisella ampelina (strain ATCC BAA-846 / DSM 112012 / S4) (Agrobacterium vitis): purM (B9JUY3; by sequence model)
- Glaesserella parasuis serovar 5 (strain SH0165) (Haemophilus parasuis): purM (B8F5E6; by sequence model)
- Gloeobacter violaceus (strain ATCC 29082 / PCC 7421): purM (Q7NMP5; by sequence model)
- Gloeothece citriformis (strain PCC 7424) (Cyanothece sp. (strain PCC 7424)): purM (B7KJK8; by sequence model)
- Haemophilus influenzae (strain 86-028NP): purM (Q4QKF3; by sequence model)
- Haemophilus influenzae (strain ATCC 51907 / DSM 11121 / KW20 / Rd): purM (P43848)
- Haemophilus influenzae (strain PittEE): purM (A5UC39; by sequence model)
- Haemophilus influenzae (strain PittGG): purM (A5UEU3; by sequence model)
- Hahella chejuensis (strain KCTC 2396): purM (Q2SKT3; by sequence model)
- Halalkalibacterium halodurans (strain ATCC BAA-125 / DSM 18197 / FERM 7344 / JCM 9153 / C-125) (Bacillus halodurans): purM (Q9KF55; by sequence model)
- Hamiltonella defensa subsp. Acyrthosiphon pisum (strain 5AT): purM (C4K4D1; by sequence model)
- Histophilus somni (strain 129Pt) (Haemophilus somnus): purM (Q0I5D1; by sequence model)
- Histophilus somni (strain 2336) (Haemophilus somnus): purM (B0URN5; by sequence model)
- Homo sapiens (Human): GART (P22102; physiological direction left-to-right; curator inference; PMID:20631005, PMID:2183217)
- Hydrogenovibrio crunogenus (strain DSM 25203 / XCL-2) (Thiomicrospira crunogena): purM (Q31GT2; by sequence model)
- Idiomarina loihiensis (strain ATCC BAA-735 / DSM 15497 / L2-TR): purM (Q5QUP9; by sequence model)
- Jannaschia sp. (strain CCS1): purM (Q28RA9; by sequence model)
- Klebsiella pneumoniae subsp. pneumoniae (strain ATCC 700721 / MGH 78578): purM (A6TCB3; by sequence model)
- Klebsiella variicola (strain 342) (Klebsiella pneumoniae): purM (B5XNQ0; by sequence model)
- Lachnoclostridium phytofermentans (strain ATCC 700394 / DSM 18823 / ISDg) (Clostridium phytofermentans): purM (A9KHX3; by sequence model)
- Lachnospira eligens (strain ATCC 27750 / DSM 3376 / VPI C15-48 / C15-B4) (Eubacterium eligens): purM (C4Z478; by sequence model)
- Lactobacillus acidophilus (strain ATCC 700396 / NCK56 / N2 / NCFM): purM (Q5FIV3; by sequence model)
- Lactobacillus delbrueckii subsp. bulgaricus (strain ATCC 11842 / DSM 20081 / BCRC 10696 / JCM 1002 / NBRC 13953 / NCIMB 11778 / NCTC 12712 / WDCM 00102 / Lb 14): purM (Q1G9G0; by sequence model)
- Lactobacillus delbrueckii subsp. bulgaricus (strain ATCC BAA-365 / Lb-18): purM (Q049L9; by sequence model)
- Lactobacillus helveticus (strain DPC 4571): purM (A8YW83; by sequence model)
- Lactococcus lactis subsp. cremoris (strain MG1363): purM (O68186; by sequence model)
- Lactococcus lactis subsp. lactis (strain IL1403) (Streptococcus lactis): purM (Q9CFF4; by sequence model)
- Laribacter hongkongensis (strain HLHK9): purM (C1DC84; by sequence model)
- Latilactobacillus sakei subsp. sakei (strain 23K) (Lactobacillus sakei subsp. sakei): purM (Q93MM7; by sequence model)
- Lawsonia intracellularis (strain PHE/MN1-00): purM (Q1MRM4; by sequence model)
- Leptospira interrogans serogroup Icterohaemorrhagiae serovar Lai (strain 56601): purM (Q8F242; by sequence model)
- Leptospira interrogans serogroup Icterohaemorrhagiae serovar copenhageni (strain Fiocruz L1-130): purM (Q72T98)
- Ligilactobacillus salivarius (strain UCC118) (Lactobacillus salivarius): purM (Q1WU57; by sequence model)
- Limosilactobacillus fermentum (strain NBRC 3956 / LMG 18251) (Lactobacillus fermentum): purM (B2GF76; by sequence model)
- Limosilactobacillus reuteri (strain DSM 20016) (Lactobacillus reuteri): purM (A5VHU0; by sequence model)
- Limosilactobacillus reuteri subsp. reuteri (strain JCM 1112) (Lactobacillus reuteri): purM (B2G5C0; by sequence model)
- Listeria innocua serovar 6a (strain ATCC BAA-680 / CLIP 11262): purM (Q92AP1; by sequence model)
- Listeria monocytogenes serotype 4a (strain HCC23): purM (B8DDZ0; by sequence model)
- Listeria monocytogenes serotype 4b (strain CLIP80459): purM (C1KW66; by sequence model)
- Listeria monocytogenes serotype 4b (strain F2365): purM (Q71YQ1; by sequence model)
- Listeria monocytogenes serovar 1/2a (strain ATCC BAA-679 / EGD-e): purM (Q8Y6C3; by sequence model)
- Listeria welshimeri serovar 6b (strain ATCC 35897 / DSM 20650 / CCUG 15529 / CIP 8149 / NCTC 11857 / SLCC 5334 / V8): purM (A0AJM1; by sequence model)
- Lysinibacillus sphaericus (strain C3-41): purM (B1HTV6; by sequence model)
- Macrococcoides caseolyticum (strain JCSC5402) (Macrococcus caseolyticus): purM (B9EAZ0; by sequence model)
- Magnetococcus marinus (strain ATCC BAA-1437 / JCM 17883 / MC-1): purM (A0LA23; by sequence model)
- Mannheimia succiniciproducens (strain KCTC 0769BP / MBEL55E): purM (Q65UX7; by sequence model)
- Marinobacter nauticus (strain ATCC 700491 / DSM 11845 / VT8) (Marinobacter aquaeolei): purM (A1TZ73; by sequence model)
- Mesorhizobium japonicum (strain LMG 29417 / CECT 9101 / MAFF 303099) (Mesorhizobium loti (strain MAFF 303099)): purM (Q984K6; by sequence model)
- Methanobrevibacter smithii (strain ATCC 35061 / DSM 861 / OCM 144 / PS): purM (A5UM16; by sequence model)
- Methanocaldococcus jannaschii (strain ATCC 43067 / DSM 2661 / JAL-1 / JCM 10045 / NBRC 100440) (Methanococcus jannaschii): purM (Q57656)
- Methanococcoides burtonii (strain DSM 6242 / NBRC 107633 / OCM 468 / ACE-M): purM (Q12UL8; by sequence model)

Enzyme classification: EC 6.3.3.1, phosphoribosylformylglycinamidine cyclo-ligase
Gene Ontology function: GO:0004641 phosphoribosylformylglycinamidine cyclo-ligase activity
Cross-references: EcoCyc AIRS-RXN; MetaCyc AIRS-RXN; Reactome R-HSA-73810.5; KEGG R04208
Rhea entry RHEA:23032. (part 1 of 2)
